NUTM2E (Homo sapiens): relations recorded in Comparative Toxicogenomics Database

NUTM2E is affected by acrylamide [PMID 32763439]; aristolochic acid A [PMID 33212167]; leflunomide [PMID 28988120].